# PP2
Type: synthetic organic

Targets:
- FYN proto-oncogene, Src family tyrosine kinase [FYN] (inhibitor, inhibition, family selective; pIC50 8.3; human; PMID 8557675)
- LCK proto-oncogene, Src family tyrosine kinase [LCK] (inhibitor, inhibition, family selective; pIC50 8.4; human; PMID 8557675)